2-carboxy-5-formylfuran + H2O = 2-carboxy-5-(dihydroxymethyl)furan
Rhea reaction RHEA:43516

Left side:
- 2-carboxy-5-formylfuran [5-formyl-2-furoate]: CHEBI:83387; formula C6H3O4, charge -1; SMILES O=Cc1ccc(C(=O)[O-])o1
- H2O [water]: CHEBI:15377; formula H2O, charge 0; SMILES O
Right side:
- 2-carboxy-5-(dihydroxymethyl)furan [5-(dihydroxymethyl)-2-furoate]: CHEBI:83388; formula C6H5O5, charge -1; SMILES O=C([O-])c1ccc(C(O)O)o1
Reaction SMILES (left to right): [H]C(=O)C1=CC=C(C(=O)[O-])O1.[H]O[H]>>O=C([O-])C1=CC=C(C(O)O)O1
Status: approved, chemically balanced.
Cross-references: MetaCyc RXN-15853; KEGG R10856
Comment: Spontaneous reaction. RHEA:43516 part of RHEA:32683.

Literature: PMID:24802551, PMID:24271187
